c-Myc-Max-Arf complex
Mus musculus, CORUM

Functions: regulation of RNA biosynthetic process; regulation of transcription, DNA-templated; nucleus
Cell line: COS-7 cells
Purification: coimmunoprecipitation
Reference: PMID 15361884

Subunits (3):
- Cdkn2a (cyclin dependent kinase inhibitor 2A): Tumor suppressor ARF
- Max (Max protein): Protein max 
- Myc (Myc proto-oncogene, bHLH transcription factor): Myc proto-oncogene protein
